# ASIC2 (acid sensing ion channel subunit 2)

Organism: Homo sapiens
Source: PhosphoSitePlus regulatory sites

Modified sites with a known effect (1):
- T39 phosphorylation: IFVYGPLtIRRVLWA | domain ASC; TM | function: activity, induced | PMID 12399460

Protein type: Apoptosis; Channel, cation; Membrane protein, integral; Membrane protein, multi-pass; Transporter; Transporter, ion channel
UniProt: Q16515
